tnrc6a (ZFIN:ZDB-GENE-030131-2519)
GO-CAM causal activity model. Organism: Danio rerio.

Annotated activities:
- tnrc6a acts causally upstream of or within negative regulation of translation [direct assay: PMID 22232654]
- tnrc6a acts causally upstream of or within nuclear-transcribed mRNA poly(A) tail shortening [direct assay: PMID 22232654]